Possible Homo sapiens genes, matched automatically to the figure's text: TBC1D10B, BAG3, RAB35

Caption: BAG3-TBC1D10B-Rab35 signaling axis regulates ESCRT and endosomal tau clearance. (A) During normal aging, BAG3 level increases (represented by large green shape), promoting the association of TBC1D10B-BAG3-HSP70. This prevents TBC1D10B from inactivating Rab35, leading to Hrs recruitment and initiation of ESCRT-mediated endosomal tau clearance. (B) In AD brains, however, this increase of BAG3 may be attenuated (represented by small green shape) (), which would release TBC1D10B from the TBC1D10B-BAG3-HSP70 complex. Free TBC1D10B would thus be able to inactivate Rab35 and prevents endosomal clearance of tau, leading to accumulation over time.
Paper: BAG3 regulation of Rab35 mediates the Endosomal Sorting Complexes Required for Transport /endolysosome pathway and tau clearance. Heng Lin, et al. Biol Psychiatry. ;92(1):10-24. PMC9085972, F11
Pathway figure: BAG3 regulation of Rab35 mediates the Endosomal Sorting Complexes Required for Transport /endolysosome pathway and tau clearance
